# Ledipasvir acetonate (JAN)
KEGG drug D10599

Properties:
- Formula: C49H54F2N8O6. C3H6O
- Exact mass: 946.4553
- Mol weight: 947.08

Efficacy:
- Antiviral, NS5A inhibitor

Targets:
- HCV NS5A

Pathways of the targets:
- Viral genome structure (ko03230)
- Viral replication (ko03240)
- Hepatitis C (ko05160)

Class:
- Antiviral
- DG03198  Anti-HCV agent
- DG01999  HCV NS5A inhibitor

Classification:
- Drug groups > Antiviral > DG03198  Anti-HCV agent > DG01999  HCV NS5A inhibitor > DG01818  Ledipasvir
- Antimicrobials > Antivirals > Genome replication inhibitor > HCV NS5A/NS5B inhibitor

Comment:
- Treatment of chronic hepatitis C infection
- Chemical structure group: DG01818

Cross-references:
- PubChem: 254741561
